# Crinamine
KEGG compound C08525
Also called: (3alpha,5alpha,11R,13beta,19alpha)-1, 2-Didehydro-3-methoxycrinan-11-ol

[Properties]
* Formula: C17H19NO4
* Exact mass: 301.1314
* Mol weight: 301.34

[Classification]
* Phytochemical compounds > Alkaloids > Alkaloids derived from tyrosine > Isoquinoline alkaloids

[Cross-references]
* CAS: 639-41-8
* PubChem: 10718
* ChEBI: 3914
* KNApSAcK: C00001569
* NIKKAJI: J22.568A
